Organism: Mus musculus
Source: CORUM
Cell line: embryonic stem cells
Purification: coimmunoprecipitation;  far western blotting
Reference: PMID 12603837

Subunits (2):
- Ncstn (nicastrin): Nicastrin
- Psen1 (presenilin 1): Presenilin-1

Complex: Ncstn-Psen1 complex
The nicastrin-presenilin1 complex affects activity of gamma-secretase and is localized to the trans-Golgi network.
Functions: protein processing; peptidase activator activity; signaling; plasma membrane; Golgi apparatus
Disease: Presenilins are catalytic components of gamma-secretase, the protease responsible for generating the Alzheimer's amyloid beta peptides.
